fructose 5-dehydrogenase (NADP(+))
Rhea reaction RHEA:14069

Enzyme classification: EC 1.1.1.124, fructose 5-dehydrogenase (NADP(+))
Equation: D-fructose + NADP(+) = 5-dehydro-D-fructose + NADPH + H(+)
Left side:
- D-fructose [D-fructofuranose]: CHEBI:37721; formula C6H12O6, charge 0; SMILES OC[C@H]1OC(O)(CO)[C@@H](O)[C@@H]1O
- NADP(+) [NADP(3−)]: CHEBI:58349; formula C21H25N7O17P3, charge -3; SMILES NC(=O)c1ccc[n+]([C@@H]2O[C@H](COP(=O)([O-])OP(=O)([O-])OC[C@H]3O[C@@H](n4cnc5c(N)ncnc54)[C@H](OP(=O)([O-])[O-])[C@@H]3O)[C@@H](O)[C@H]2O)c1
Right side:
- 5-dehydro-D-fructose: CHEBI:17011; formula C6H10O6, charge 0; SMILES O=C(CO)[C@@H](O)[C@H](O)C(=O)CO
- NADPH [NADPH(4−)]: CHEBI:57783; formula C21H26N7O17P3, charge -4; SMILES NC(=O)C1=CN([C@@H]2O[C@H](COP(=O)([O-])OP(=O)([O-])OC[C@H]3O[C@@H](n4cnc5c(N)ncnc54)[C@H](OP(=O)([O-])[O-])[C@@H]3O)[C@@H](O)[C@H]2O)C=CC1
- H(+) [hydron]: CHEBI:15378; formula H, charge 1; SMILES [H+]
Reaction SMILES (left to right): OC[C@H]1OC(O)(CO)[C@@H](O)[C@@H]1O.NC(=O)C1=CC=C[N+]([C@@H]2O[C@H](COP(=O)([O-])OP(=O)([O-])OC[C@H]3O[C@@H](N4C=NC5=C4N=CN=C5N)[C@H](OP(=O)([O-])[O-])[C@@H]3O)[C@@H](O)[C@H]2O)=C1>>O=C(CO)[C@@H](O)[C@H](O)C(=O)CO.NC(=O)C1=CN([C@@H]2O[C@H](COP(=O)([O-])OP(=O)([O-])OC[C@H]3O[C@@H](N4C=NC5=C4N=CN=C5N)[C@H](OP(=O)([O-])[O-])[C@@H]3O)[C@@H](O)[C@H]2O)C=CC1.[H+]
Status: approved, chemically balanced.
Gene Ontology function: GO:0047903 fructose 5-dehydrogenase (NADP+) activity
Cross-references: MetaCyc FRUCTOSE-5-DEHYDROGENASE-NADP%2b-RXN; KEGG R00871

Enzymes curated in Swiss-Prot (1 proteins, 1 organisms):
- Erwinia citreus: Fructose 5-dehydrogenase [NADP(+)] (P19574)

Literature: PMID:3178725
